MNXR144098: RXN-9006.c

Reaction: UDP (MNXM1102128) + oleanolate-3-beta-D-glucuronoside-(3,1)-galactoside-(4,1)-glucoside-28-glucoside (MNXM12517) = oleanolate-3-beta-D-glucuronoside-(3,1)-galactoside-(4,1)-glucoside (MNXM12516) + UDP-alpha-D-glucose (MNXM1364019)
Mass and charge balanced.
Compounds:
- UDP (MNXM1102128; chebi:58223), C9H11N2O12P2, charge -3, SMILES O=C1C=CN([C@@H]2O[C@H](COP(=O)([O-])OP(=O)([O-])[O-])[C@@H](O)[C@H]2O)C(=O)N1
- oleanolate-3-beta-D-glucuronoside-(3,1)-galactoside-(4,1)-glucoside-28-glucoside (MNXM12517; metacycM:CPD-9467), C54H85O24, charge -1, SMILES CC1(C)CC[C@]2(C(=O)O[C@@H]3O[C@H](CO)[C@@H](O)[C@H](O)[C@H]3O)CC[C@]3(C)C(=CC[C@@H]4[C@@]5(C)CC[C@H](O[C@@H]6O[C@H](C(=O)[O-])[C@@H](O[C@@H]7O[C@H](CO)[C@@H](O)[C@H](O)[C@H]7O)[C@H](O[C@@H]7O[C@H](CO)[C@H](O)[C@H](O)[C@H]7O)[C@H]6O)C(C)(C)[C@@H]5CC[C@]43C)[C@@H]2C1
- oleanolate-3-beta-D-glucuronoside-(3,1)-galactoside-(4,1)-glucoside (MNXM12516; metacycM:CPD-9469), C48H74O19, charge -2, SMILES CC1(C)CC[C@]2(C(=O)[O-])CC[C@]3(C)C(=CC[C@@H]4[C@@]5(C)CC[C@H](O[C@@H]6O[C@H](C(=O)[O-])[C@@H](O[C@@H]7O[C@H](CO)[C@@H](O)[C@H](O)[C@H]7O)[C@H](O[C@@H]7O[C@H](CO)[C@H](O)[C@H](O)[C@H]7O)[C@H]6O)C(C)(C)[C@@H]5CC[C@]43C)[C@@H]2C1
- UDP-alpha-D-glucose (MNXM1364019; chebi:58885), C15H22N2O17P2, charge -2, SMILES O=C1C=CN([C@@H]2O[C@H](COP(=O)([O-])OP(=O)([O-])O[C@H]3O[C@H](CO)[C@@H](O)[C@H](O)[C@H]3O)[C@@H](O)[C@H]2O)C(=O)N1
EC numbers: 2.4.1; 2.4.1.-

The same reaction in each source database:
- MetaCyc RXN-9006: UDP-alpha-D-glucose + oleanolate-3-beta-D-glucuronoside-(3,1)-galactoside-(4,1)-glucoside => oleanolate-3-beta-D-glucuronoside-(3,1)-galactoside-(4,1)-glucoside-28-glucoside + UDP
- ModelSEED rxn25295 (RXN-9006.c): H+ + oleanolate-3-beta-D-glucuronoside-(3,1)-galactoside-(4,1)-glucoside + UDP-GLUCOSE = UDP + oleanolate-3-beta-D-glucuronoside-(3,1)-galactoside-(4,1)-glucoside-28-glucoside
- ModelSEED rxn37389 (RXN-9006.c.metaexp.CPD-12575): UDP-glucose + H+ + oleanolate-3-beta-D-glucuronoside-(3,1)-galactoside-(4,1)-glucoside = UDP + oleanolate-3-beta-D-glucuronoside-(3,1)-galactoside-(4,1)-glucoside-28-glucoside
